Lipedema and the Potential Role of Estrogen in Excessive Adipose Tissue Accumulation
Lipedema and the Potential Role of Estrogen in Excessive Adipose Tissue Accumulation. Kaleigh Katzer, et al. Int J Mol Sci. 2021 Nov;22(21):11720. PMC8583809, F1

Sex steroid synthesis pathway.
